# dichlorochromopyrrolate synthase
EC 1.21.98.2
Class: Oxidoreductases > Catalysing the reaction X-H + Y-H = X-Y > With other, known, physiological acceptors
Systematic name: 3-(7-chloroindol-3-yl)-2-iminopropanoate ammonia-lyase (dichlorochromopyrrolate-forming)
Also called: RebD; chromopyrrolic acid synthase; chromopyrrolate synthase

## Reaction
* 2 3-(7-chloroindol-3-yl)-2-iminopropanoate + H2O2 = dichlorochromopyrrolate + NH3 + 2 H2O

## Reactions in KEGG
* 4 2-Imino-3-(7-chloroindol-3-yl)propanoate + Oxygen <=> 2 3,4-Bis(7-chloroindol-3-yl)pyrrole-2,5-dicarboxylate + 2 Ammonia + 2 H2O (R09566)

## Substrates
* 3-(7-chloroindol-3-yl)-2-iminopropanoate; H2O2

## Products
* dichlorochromopyrrolate; NH3; H2O

## Pathways
* Staurosporine biosynthesis (map00404)
* Metabolic pathways (map01100)
* Biosynthesis of secondary metabolites (map01110)

## Comment
* This enzyme catalyses a step in the biosynthesis of rebeccamycin, an indolocarbazole alkaloid produced by the bacterium Lechevalieria aerocolonigenes. The enzyme is a dimeric heme-protein oxidase that catalyses the oxidative dimerization of two L-tryptophan-derived molecules to form dichlorochromopyrrolic acid, the precursor for the fused six-ring indolocarbazole scaffold of rebeccamycin [1]. Contains one molecule of heme b per monomer, as well as non-heme iron that is not part of an iron-sulfur center [2]. In vivo the enzyme uses hydrogen peroxide, formed by the enzyme upstream in the biosynthetic pathway (EC 1.4.3.23, 7-chloro-L-tryptophan oxidase) as the electron acceptor. However, the enzyme is also able to catalyse the reaction using molecular oxygen [3].

## Orthologs
* dichlorochromopyrrolate synthase / catalase (rebD, K19885)

## History
* EC 1.21.98.2 created 2010 as EC 4.3.1.26, transferred 2013 to EC 1.21.3.9, transferred 2016 to EC 1.21.98.2

## References
* Nishizawa T et al. Enzymatic assembly of the bis-indole core of rebeccamycin. J Am Chem Soc 128:724-5 (2006) PMID:16417354
* Howard-Jones AR and Walsh CT. Enzymatic generation of the chromopyrrolic acid scaffold of rebeccamycin by the tandem action of RebO and RebD. Biochemistry 44:15652-63 (2005) PMID:16313168
* Spolitak T and Ballou DP. Evidence for catalytic intermediates involved in generating the chromopyrrolic acid scaffold of rebeccamycin by RebO and RebD. Arch Biochem Biophys 573:111-9 (2015) PMID:25837855
